Pathway figure: Activated and inhibited Wnt/Beta-catenin pathway
Paper: Targeting the Wnt/β-catenin signaling pathway in cancer. Ya Zhang, et al. J Hematol Oncol. 2020;13:165. PMC7716495, Fig. 1
Candidate Homo sapiens genes, from OCR of the figure and alias matching: CTNNB1, APC, GSK3B

Caption: Schematic representation of activated and inhibited Wnt/β-catenin pathway. “WNT ON state”: Upon ligation of Wnts to their receptors composed of frizzled proteins and LRP5/6, the cytoplasmic protein DVL is activated and induces the suppression of GSK3β. Subsequently, stabilized β-catenin translocates into the nucleus and binds to TCF/LEF transcription factors to lead to target gene transcription. “WNT OFF state”: In the absence of WNT ligand, the destruction complex of β-catenin, a tertiary complex formed by AXIN, CK1α, GSK3β and APC, phosphorylates β-catenin, which subsequently undergoes the ubiquitin-proteasomal degradation
